MNXR185400: reaction in the MetaNetX namespace

Reaction: 2 H(+) + 1-18:2-2-16:1-monogalactosyldiacylglycerol + 2 Reduced-ferredoxins + O2 = 2 Oxidized-ferredoxins + 1-18:3-2-16:1-monogalactosyldiacylglycerol + 2 H2O
Mass and charge balanced.
Compounds:
- H(+) (MNXM1; mnx:PROTON), H, charge 1, SMILES [H+]
- 1-18:2-2-16:1-monogalactosyldiacylglycerol (MNXM6593; metacycM:CPD-8075), C43H76O10, charge 0, SMILES CCCCC/C=C\C/C=C/CCCCCCCC(=O)OC[C@H](CO[C@@H]1O[C@H](CO)[C@H](O)[C@H](O)[C@H]1O)OC(=O)CCCCC/C=C\CCCCCCCC
- Reduced-ferredoxins (MNXM681091; seedM:cpd28082), Fe2S2*8, charge 5, SMILES [*][*][Fe+2]1([*][*])S[Fe+3]([*][*])([*][*])S1
- O2 (MNXM735438; chebi:15379), O2, charge 0, SMILES O=O
- Oxidized-ferredoxins (MNXM588581; seedM:cpd27757), Fe2S2*8, charge 6, SMILES [*][*][Fe+3]1([*][*])S[Fe+3]([*][*])([*][*])S1
- 1-18:3-2-16:1-monogalactosyldiacylglycerol (MNXM7980; metacycM:CPD-8076), C43H74O10, charge 0, SMILES CC/C=C\C/C=C\C/C=C\CCCCCCCC(=O)OC[C@H](CO[C@@H]1O[C@H](CO)[C@H](O)[C@H](O)[C@H]1O)OC(=O)CCCCC/C=C\CCCCCCCC
- H2O (WATER; mnx:WATER), H2O, charge 0, SMILES [H]O[H]

The same reaction in each source database:
- ModelSEED rxn43839: O2 + 2 H+ + 1-(9Z,12Z-octadecadienoyl)-2-(7Z-hexadecenoyl)-3-O-beta-D-galactosyl-sn-glycerol + 2 Reduced-ferredoxins = 2 H2O + 1-(9Z,12Z,15Z-octadecatrienoyl)-2-(7Z-hexadecenoyl)-3-O-beta-D-galactosyl-sn-glycerol + 2 Oxidized-ferredoxins
